Egr3 (early growth response 3)
Mus musculus, TRRUST v2

Content: regulatory links found by sentence-based text mining and checked by hand

Activated targets (1):
- Fasl (Fas ligand): PMID 10755616, 9632757, 9915863

Targets, direction not stated (2):
- Ngfr (nerve growth factor receptor (TNFR superfamily, member 16)): PMID 17916431
- Ifngr1 (interferon gamma receptor 1): PMID 23935197
